Pathway figure: Factors that increase IL-6 production in response to various stimuli
Paper: Clinical significance of interleukin (IL)-6 in cancer metastasis to bone: potential of anti-IL-6 therapies. Ken Tawara, et al. Cancer Manag Res. 2011;3:177-189. PMC3101113, F2

Caption: Factors that increase IL-6 production in response to various stimuli. Increased IL-6 production is associated with stimuli such as infection and inflammation. Infection, injury, and cancer can all stimulate inflammation that can lead to the increase of IL-6-modulating factors such as IL-1β, COX-2, PGE2, and TGF-β. Infection can also promote LPS secretion from bacteria, which increases NF-κB-dependent IL-6 levels. There are two main IL-6 production pathways: NF-κB-dependent and NF-κBindependent. NF-κB-independent pathways upregulate IL-6 secretion via TGF-β or PGE2, which is produced downstream of COX-2 activation. In the NF-κB-dependent pathway, LPS or IL-1β stimulate NF-κB activity that causes an increase in IL-6 production.Abbreviations: COX-2, cyclooxygenase 2; IL-1β, interleukin 1β; IL-6, interleukin 6; LPS, lipopolysaccharide; NF-κB, nuclear factor κB; PGE2, prostaglandin E2; TGF-β, transforming growth factor β.
